Reaction: D-glucosaminylphosphatidylinositol (MNXM1103955) + acetate (MNXM26) = N-Acetyl-D-glucosaminylphosphatidylinositol (MNXM1104776) + H2O (WATER)
Mass and charge balanced.

The same reaction in each source database:
- BiGG: Acetate + D-glucosaminylphosphatidylinositol = H2O H2O + N-Acetyl-D-glucosaminylphosphatidylinositol

Names: N-acetylglucosaminylphosphatidylinositol deacetylase
EC numbers: 3.5.1.89 (N-acetylglucosaminylphosphatidylinositol deacetylase)
Source identifiers: BiGG ACGPID
MetaNetX MNXR190111
